# CDK5RAP2
Type: protein
Organism: Homo sapiens
Identifier: Q96SN8
Protein name: CDK5 regulatory subunit-associated protein 2

Curated causal relations that act on it:
PCNT (Pericentrin) up-regulates the activity of CDK5RAP2 by binding.
  Evidence (PMID 18042621; Homo sapiens, U2-OS cell): Our observation that Cep215 may function downstream of pericentrin suggests that the two proteins affect centrosome cohesion through a common mechanism.  Finally, depletion of pericentrin caused an almost complete loss of Cep215 from centrosomes, a detectable reduction in centrosomal levels of Cep68 and rootletin, but no significant effect on C-Nap1 (Fig. 6C and Table 1). Taken together, these results point to functional (and perhaps molecular) interactions between (1) Cep68 and rootletin and (2) Cep215 and pericentrin.

LRRK1 (Leucine-rich repeat serine/threonine-protein kinase 1) up-regulates the activity of CDK5RAP2 by phosphorylation at Ser140 (SLAEAGGsEIQRVKE).
  Evidence (PMID 26192437; Homo sapiens, HeLa cell): Interestingly, LRRK1 in turn phosphorylates CDK5RAP2(Cep215), a human homologue of Drosophila Centrosomin (Cnn), in its gamma-tubulin-binding motif, thus promoting the interaction of CDK5RAP2 with gamma-tubulin. LRRK1 phosphorylation of CDK5RAP2 Ser 140 is necessary for CDK5RAP2-dependent microtubule nucleation.

CEP68 (Centrosomal protein of 68 kDa) up-regulates the activity of CDK5RAP2 by relocalization.
  Evidence (PMID 25503564): We also found that Cep68 forms a complex with Cep215 (also known as Cdk5Rap2) and PCNT (also known as pericentrin), two PCM (pericentriolar material) proteins involved in centriole engagement.  Retention of Cep68 or PCNT in late mitosis prevents the removal of Cep215

CEP72 (Centrosomal protein of 72 kDa) up-regulates the activity of CDK5RAP2 by relocalization.
  Evidence (PMID 26297806; Homo sapiens, HeLa cell): By bringing CDK5RAP2 to the centrosome, the centriolar satellite proteins CEP72 and SPAG5 are required for the centrosomal localization of the other three MCPH proteins despite not interacting with them biochemically.

SPAG5 (Sperm-associated antigen 5) up-regulates the activity of CDK5RAP2 by relocalization.
  Evidence (PMID 26297806; Homo sapiens, HeLa cell): By bringing CDK5RAP2 to the centrosome, the centriolar satellite proteins CEP72 and SPAG5 are required for the centrosomal localization of the other three MCPH proteins despite not interacting with them biochemically.